Organism: Carboxydothermus hydrogenoformans (strain ATCC BAA-161 / DSM 6008 / Z-2901)

Sub-pathway: protein N(6)-(lipoyl)lysine from octanoyl-[acyl-carrier-protein]
Member: Octanoyltransferase LipM, gene lipM (CHY_0495), UniProt Q3AET1, EC 2.3.1.181
  octanoyl-[ACP] + L-lysyl-[protein] = N(6)-octanoyl-L-lysyl-[protein] + holo-[ACP] + H(+) [RHEA:17665]
  Function: Catalyzes the transfer of endogenously produced octanoic acid from octanoyl-acyl-carrier-protein onto the lipoyl domain of GcvH, an intermediate carrier during protein lipoylation.
  Evidence for the pathway: by sequence model

Pathway: protein lipoylation via endogenous pathway (protein modification) in Carboxydothermus hydrogenoformans (strain ATCC BAA-161 / DSM 6008 / Z-2901).
